superpathway of adenosine nucleotides de novo biosynthesis I (PWY-7229)

Organism: Pseudomonas aeruginosa PAO1
Source: PAMDB

Reactions of these enzymes among the pathway's metabolites
1. dADP + Adenosine triphosphate => Adenosine diphosphate + dATP + ADP; enzyme: Nucleoside diphosphate kinase (ndk)
2. GDP + ATP => GTP + ADP; enzyme: Nucleoside diphosphate kinase (ndk)

Proteins
Adenylosuccinate synthetase (purA, PA4938); probable lyase (PA3517); probable lyase (PA3516); Adenylosuccinate lyase (purB, PA2629); Adenylate kinase (adk, PA3686); ATP synthase protein I (atpI, PA5561); ATP synthase subunit a (atpB, PA5560); ATP synthase subunit c (atpE, PA5559); ATP synthase subunit b (atpF, PA5558); ATP synthase subunit delta (atpH, PA5557); ATP synthase subunit alpha (atpA, PA5556); ATP synthase gamma chain (atpG, PA5555); ATP synthase subunit beta (atpD, PA5554); ATP synthase epsilon chain (atpC, PA5553); Flagellum-specific ATP synthase (fliI, PA1104); Ribonucleoside-diphosphate reductase 1 subunit alpha (nrdA, PA1156); Ribonucleoside-diphosphate reductase 1 subunit beta (nrdB, PA1155); Nucleoside diphosphate kinase (ndk, PA3807)

Metabolites
dATP; dADP; H2O; ATP; ADP; fumarate; AMP; GTP; IMP; L-aspartate; H+; adenylo-succinate; phosphate; GDP